Benzoate degradation in Escherichia coli
Subsystem of Escherichia_coli_MG1655_HMOs (BioModels MODEL2405300001), a genome-scale metabolic model of Escherichia coli. It holds 11 reactions and 11 genes.
The model assigns no subsystems; reactions are grouped by the KEGG pathway of their KEGG reaction, so a group may be only a fragment of its pathway.

- (S)-3-Hydroxybutanoyl-CoA ⇌ Crotonoyl-CoA + H2O in the cytosol. 3-hydroxyacyl-CoA dehydratase (3-hydroxybutanoyl-CoA) (EC 4.2.1.150, 4.2.1.17, 4.2.1.55), encoded by NP_416843.1 or NP_418288.1.
- 4-Hydroxy-2-oxopentanoate → Acetaldehyde + Pyruvate in the cytosol. 4-hydroxy-2-oxopentanoate aldolase (EC 4.1.2.n4, 4.1.3.39), encoded by NP_414886.1.
- Acetaldehyde + CoA + NAD+ ⇌ Acetyl-CoA + H+ + NADH in the cytosol. Acetaldehyde dehydrogenase (acetylating) (EC 1.2.1.10), encoded by NP_414885.1 or NP_415757.1 or NP_416950.1.
- 2 Acetyl-CoA ⇌ Acetoacetyl-CoA + CoA in the cytosol. Acetyl-CoA C-acetyltransferase (EC 2.3.1.9), encoded by NP_416728.1 or NP_416844.1 or YP_026272.1.
- Acetoacetyl-CoA + CoA → 2 Acetyl-CoA in the cytosol. 3-ketoacyl-CoA thiolase (EC 2.3.1.9), encoded by NP_416844.1 or YP_026272.1.
- 3,4-Dihydroxybenzoate + O2 → Cis,cis-Butadiene-1,2,4-tricarboxylate + 2 H+ in the cytosol. Protocatechuate 3 4 dioxygenase (EC 1.13.11.3), no gene assigned.
- Cis,cis-Butadiene-1,2,4-tricarboxylate + H+ → 4-Carboxymuconolactone in the cytosol. 3 carboxy cis cis muconate cycloisomerase (EC 5.5.1.2), no gene assigned.
- 4-Carboxymuconolactone + H+ → 5-Oxo-4,5-dihydrofuran-2-acetate + CO2 in the cytosol. 4 carboxymuconolactone decarboxylase (EC 4.1.1.44), no gene assigned.
- 5-Oxo-4,5-dihydrofuran-2-acetate + H2O → 3-Oxoadipate + H+ in the cytosol. 3-oxoadipate enol-lactone hydrolase (EC 3.1.1.24), no gene assigned.
- 3-Oxoadipate + Succinyl-CoA → 3-Oxoadipyl-CoA + Succinate in the cytosol. 3-oxoadipate CoA-transferase (EC 2.8.3.6), no gene assigned.
- CoA + 3-Oxoadipyl-CoA → Acetyl-CoA + Succinyl-CoA in the cytosol. 3-oxoadipyl-CoA thiolase (EC 2.3.1.16, 2.3.1.174), encoded by NP_415915.1 or NP_417321.2.